Onatasertib (USAN)
KEGG drug D11663

Properties:
  Formula: C21H27N5O3
  Exact mass: 397.2114
  Mol weight: 397.47

Efficacy:
  Antineoplastic, mTOR inhibitor

Targets:
  MTOR

Pathways of the targets:
  mTOR signaling pathway (hsa04150)
  Pathways in cancer (hsa05200)

Interactions:
  DDI search

Class:
  Antineoplastic
  DG01597  mTOR inhibitor

Classification:
  Drug groups > Antineoplastic > DG01597  mTOR inhibitor
  Target-based classification of drugs > Protein kinases > Serine/threonine kinases > Other > MTOR

Cross-references:
  CAS: 1228013-30-6
  PubChem: 405226530
